BNIP3L: innate immunity interactions
Curated in InnateDB. Organism: Homo sapiens.

- BNIP3L interacts with BNIP3 (physical association). two hybrid, PMID 21516116; two hybrid, PMID 25416956
- BNIP3L interacts with CLEC7A (physical association). two hybrid, PMID 21516116; two hybrid, PMID 25416956
- BNIP3L interacts with FATE1 (physical association). two hybrid, PMID 25416956
- BNIP3L interacts with LDLRAD1 (physical association). two hybrid, PMID 25416956
- BNIP3L interacts with RHEB (physical association). two hybrid, PMID 17928295
- BNIP3L interacts with TMEM11 (physical association). two hybrid, PMID 25416956